LY 293111
Homo sapiens, Comparative Toxicogenomics Database, MeSH C094099

LY 293111 results in increased cleavage of protein:
- BAX, CASP3, CASP9, PARP1, XIAP (PMID 16151469)

LY 293111 results in decreased expression of mRNA:
- BCL2, CCNE1 (PMID 16151469)

LY 293111 results in decreased expression of protein:
- BCL2, CCNE1 (PMID 16151469)

LY 293111 results in decreased phosphorylation of protein:
- MAPK1, MAPK3 (PMID 16151469)

LY 293111 results in increased expression of protein modified form:
- MAPK8, MAPK9 (PMID 16151469)

LY 293111 results in decreased expression of protein modified form:
- BCL2 (PMID 16151469)

LY 293111 results in increased expression of protein:
- CDKN1B (PMID 16151469)

Interactions in context:
- LY 293111 inhibits the reaction [Leukotriene B4 results in increased expression of [ITGAM protein binds to ITGB2 protein]] (PMID 7473568)
- LY 293111 binds to and results in decreased activity of LTB4R protein (PMID 7473568)
- LY 293111 inhibits the reaction [Leukotriene B4 binds to and results in increased activity of LTB4R protein] (PMID 7473568)
- pyrazolanthrone inhibits the reaction [LY 293111 results in increased expression of MAPK8 protein modified form] (PMID 16151469)
- pyrazolanthrone inhibits the reaction [LY 293111 results in increased expression of MAPK9 protein modified form] (PMID 16151469)
- pyrazolanthrone inhibits the reaction [LY 293111 results in increased cleavage of PARP1 protein] (PMID 16151469)

Effects on cell and tissue processes:
- LY 293111 results in decreased activation of protein kinase B activity, in T-Lymphocytes, Cell Line, Tumor (PMID 16151469)
- LY 293111 results in decreased leukotriene signaling pathway (PMID 16151469)
- LY 293111 results in decreased positive regulation of cell population proliferation, in T-Lymphocytes, Cell Line, Tumor (PMID 16151469)
- LY 293111 results in decreased positive regulation of G1/S transition of mitotic cell cycle, in T-Lymphocytes, Cell Line, Tumor (PMID 16151469)
- LY 293111 results in decreased positive regulation of mitochondrial membrane potential, in T-Lymphocytes, Cell Line, Tumor (PMID 16151469)
- benzyloxycarbonyl-valyl-alanyl-aspartyl-fluoromethane inhibits the reaction [LY 293111 results in increased positive regulation of oxidative stress-induced intrinsic apoptotic signaling pathway], in T-Lymphocytes, Cell Line, Tumor (PMID 16151469)
- LY 293111 results in increased positive regulation of oxidative stress-induced intrinsic apoptotic signaling pathway, in T-Lymphocytes, Cell Line, Tumor (PMID 16151469)
- pyrazolanthrone inhibits the reaction [LY 293111 results in increased positive regulation of oxidative stress-induced intrinsic apoptotic signaling pathway], in T-Lymphocytes, Cell Line, Tumor (PMID 16151469)
- Glutathione inhibits the reaction [LY 293111 results in increased positive regulation of reactive oxygen species biosynthetic process], in T-Lymphocytes, Cell Line, Tumor (PMID 16151469)
- LY 293111 results in increased positive regulation of reactive oxygen species biosynthetic process, in T-Lymphocytes, Cell Line, Tumor (PMID 16151469)
- pyrazolanthrone inhibits the reaction [LY 293111 results in increased positive regulation of reactive oxygen species biosynthetic process], in T-Lymphocytes, Cell Line, Tumor (PMID 16151469)
